D-galactosamine and N-acetyl-D-galactosamine degradation (MetaCyc pathway; reactions matched in BKMS-react)

- N-acetylglucosamine-6-phosphate deacetylase (EC 3.5.1.25) [Homo sapiens AMDHD2; Mus musculus Amdhd2; Escherichia coli K-12 nagA; Bacillus subtilis subsp. subtilis str. 168 nagA]: N-acetyl-D-galactosamine 6-phosphate + H2O = D-galactosamine 6-phosphate + acetate
   note: natural substrates
   ids: KEGG R05168; MetaCyc 3.5.1.80-RXN; BRENDA BS392700
-  (EC 3.5.99): D-Galactosamine 6-phosphate + H2O <=> D-Tagatose 6-phosphate + Ammonia
   note: D-galactosamine 6-phosphate deaminase/isomerase; natural substrates
   ids: KEGG R08365; MetaCyc RXN-13548
- 6-phosphofructokinase (EC 2.7.1.11) [Homo sapiens PFKL, PFKM, PFKP; Mus musculus Pfkl, Pfkm, Pfkp; Saccharomyces cerevisiae S288C PFK1, PFK2; Escherichia coli K-12 pfkA, pfkB; Arabidopsis thaliana PFK1, PFK2, PFK3, PFK4, PFK5, PFK6, PFK7; Bacillus subtilis subsp. subtilis str. 168 pfkA]; tagatose-6-phosphate kinase (EC 2.7.1.144); 1-phosphofructokinase (EC 2.7.1.56) [Escherichia coli K-12 fruK; Bacillus subtilis subsp. subtilis str. 168 fruK]: ATP + D-tagatose 6-phosphate = ADP + D-tagatose 1,6-bisphosphate
   note: natural substrates
   ids: KEGG R03236; MetaCyc TAGAKIN-RXN; SABIO-RK 3059; BRENDA BR47754
- fructose-bisphosphate aldolase (EC 4.1.2.13) [Homo sapiens ALDOA, ALDOB, ALDOC; Mus musculus Aldoa, Aldob, Aldoc; Saccharomyces cerevisiae S288C FBA1; Escherichia coli K-12 fbaB, fbaA; Arabidopsis thaliana FBA4, FBA5, FBA6, FBA7, FBA8, FBA1, FBA2, FBA3; Bacillus subtilis subsp. subtilis str. 168 fbaA]; tagatose-bisphosphate aldolase (EC 4.1.2.40) [Escherichia coli K-12 gatY, kbaY]: D-tagatose 1,6-bisphosphate = glycerone phosphate + D-glyceraldehyde 3-phosphate
   note: natural substrates
   ids: KEGG R01069; MetaCyc TAGAALDOL-RXN; SABIO-RK 1339; BRENDA BR372
Gene names in square brackets are Swiss-Prot proteins with that EC number.